ACE2: a new target for neurogenic hypertension
ACE2: a new target for neurogenic hypertension. Yumei Feng, et al. Exp Physiol. ;95(5):601-606. PMC2858233, F2

ACE2 over expression in the central nervous system regulates AT1, AT2 and Mas receptors’ expression and activates nitric oxide synthase signaling pathway, leading to the modulation of baroreflex sensitivity, sympathetic and parasympathetic tone and eventually resulting in the decrease of neurogenic hypertension. (+) indicates a reinforcement and (−) indicates an inhibition of the pathways. Abbreviations: NT, non-transgenic; SA, syn-hACE2 transgenic mice.
